FHL1: pathway-derived functional interactions
Reactome functional interaction network. Organism: Homo sapiens.

- FHL1 is acted on by [expression control] RAD21, SPI1.